# Peptidyl-prolyl cis-trans isomerase FKBP1A (FKBP1A, UniProt P62942)

Organism: Homo sapiens
EC: 5.2.1.8

## Function
May play a role in modulation of ryanodine receptor isoform-1 (RYR-1), a component of the calcium release channel of skeletal muscle sarcoplasmic reticulum. There are four molecules of FKBP12 per skeletal muscle RYR. PPIases accelerate the folding of proteins. It catalyzes the cis-trans isomerization of proline imidic peptide bonds in oligopeptides

## Reactions it takes part in
[Peptidyl-prolyl cis-trans isomerase FKBP1A:Rapamycin] => Serine/threonine-protein kinase mTOR